50S ribosomal protein L2 (rplB, PA4260)

Organism: Pseudomonas aeruginosa PAO1
Location: Cytoplasmic
General function: cellular protein metabolic process, translation
Specific function: structural constituent of ribosome, RNA binding

Gene Ontology:
Component: intracellular; ribosome
Function: structural constituent of ribosome; RNA binding
Process: cellular protein metabolic process; translation